Natural products targeting different cell signaling pathway
Plants derived therapeutic strategies targeting chronic respiratory diseases: Chemical and immunological perspective. Parteek Prasher, et al. Chem Biol Interact. 2020 Jul 1;325:109125-109125. PMC7196551, F1

Candidate Homo sapiens genes, from OCR of the figure and alias matching: ROS1, COPD, EGFR, IGF1, ALK, SMAD3, SMAD2, KRAS, CFTR, GATA3, STAT6
